MNXR165010: reaction in the MetaNetX namespace

Reaction: 7-phospho-2-dehydro-3-deoxy-D-arabino-heptonate (MNXM1219) = 3-deoxy-D-arabino-heptulopyranuronate 7-phosphate (MNXM819473)
Mass and charge balanced.
Compounds:
- 7-phospho-2-dehydro-3-deoxy-D-arabino-heptonate (MNXM1219; chebi:58394), C7H10O10P, charge -3, SMILES O=C([O-])C(=O)C[C@@H](O)[C@H](O)[C@H](O)COP(=O)([O-])[O-]
- 3-deoxy-D-arabino-heptulopyranuronate 7-phosphate (MNXM819473; metacycM:CPD-22307), C7H10O10P, charge -3, SMILES O=C([O-])[C@@]1(O)C[C@@H](O)[C@H](O)[C@@H](COP(=O)([O-])[O-])O1

The same reaction in each source database:
- MetaCyc RXN-20673: 3-deoxy-D-arabino-heptulosonate 7-phosphate => 3-deoxy-D-arabino-heptulopyranuronate 7-phosphate
